FRS2 (SGD:S000001872)
GO-CAM causal activity model. Organism: Saccharomyces cerevisiae S288C.

Annotated activities:
- FRS2 has aminoacyl-tRNA deacylase activity [mutant phenotype: PMID 27226603]
- FRS2 has no recorded biological process [no data found: GO_REF:0000015]
Other statements:
- FRS2 (contributes to phenylalanine-tRNA ligase activity) [direct assay: PMID 16162501]
- FRS2 (contributes to phenylalanine-tRNA ligase activity) [direct assay: PMID 166841]
- FRS2 (located in cytoplasm) [high throughput direct assay: PMID 11914276]
- FRS2 (part of phenylalanine-tRNA ligase complex) [direct assay: PMID 3049607]